Fbxl3: innate immunity interactions
Curated in InnateDB. Organism: Mus musculus.

- Complex of 291 interactors (physical association; G3bp1 rna, Mug1 rna, Sepsecs rna, Kif24 rna, Rtn3 rna, Tmem210 rna, Bpifb5 rna, Bcas1 rna, Mamld1 rna, 4933411K16Rik rna, Mfge8 rna, Tead3 rna, Cope rna, P4htm rna, Dnttip1 rna, Rab11fip2 rna, Dnajc10 rna, Src rna, Fbxo28 rna, Fstl4 rna, Mrpl15 rna, Zc3h10 rna, Mob3b rna, Mt4 rna, Bdkrb1 rna, Hmox1 rna, 6030452D12Rik rna, Ubr3 rna, Ikbke rna, Ctnna1 rna, Dcaf7 rna, Kndc1 rna, Camk1g rna, Dcaf5 rna, Hira rna, Ranbp2 rna, Kpnb1 rna, Mink1 rna, BC025446 rna, 1700019G17Rik rna, Ddx17 rna, Taar9 rna, Pgf rna, Mapk8ip2 rna, Rps2 rna, Slc25a4 rna, Chid1 rna, Slc25a1 rna, Pycrl rna, Tmprss3 rna, Gm6460 rna, Draxin rna, Tnxb rna, Fus rna, Rangap1 rna, Stk17b rna, Gtpbp6 rna, Fgfr4 rna, Miox rna, 2310061C15Rik rna, Tnrc6c rna, Nlrc5 rna, Epn1 rna, Dlst rna, Neu1 rna, Asb13 rna, Rere rna, Luc7l2 rna, Srsf1 rna, Ccnc rna, Ebf4 rna, Chd4 rna, Mknk2 rna, Hadh rna, Scarf2 rna, 2310036O22Rik rna, Acsf2 rna, Cxcr4 rna, Ddi2 rna, Mtch2 rna, Zfp692 rna, Ifngr2 rna, March6 rna, Rundc3a rna, Snhg3 rna, Kpna2 rna, Sox15 rna, BC005537 rna, Hdac10 rna, Pcsk7 rna, Npm3 rna, Pfkl rna, Gabarap rna, Serpina10 rna, Ddx51 rna, Sdk2 rna, Csnk1g2 rna, Pi4ka rna, Rnf115 rna, Sumo3 rna, Gnpat rna, Masp2 rna, Tbrg4 rna, Vamp2 rna, Sdf2l1 rna, Alg9 rna, Cth rna, Parvg rna, Tssk5 rna, Sh3rf1 rna, Zranb2 rna, Sec24c rna, Recql5 rna, Psmd6 rna, Parl rna, Rsl24d1 rna, Rnf5 rna, Mdn1 rna, Rab4b rna, Rexo1 rna, Thumpd3 rna, Atp13a2 rna, Pou2af1 rna, Timm23 rna, Chd3 rna, Tmbim6 rna, Ifrd2 rna, Srsf5 rna, Gnas rna, Smg5 rna, Hnrnpab rna, Mal rna, Pex19 rna, Srpr rna, Rnf4 rna, Olfr1163 rna, Traf2 rna, Bap1 rna, Aspa rna, Shisa5 rna, Acaca rna, Ddx50 rna, Olfr684 rna, Rbx1 rna, Coq6 rna, Dtnb rna, Eif4g1 rna, Morc2a rna, Opn5 rna, Anapc2 rna, Lrrc33 rna, Rabggtb rna, Pdia6 rna, Tcf3 rna, Glt8d1 rna, Wdr61 rna, Inhbb rna, Adnp2 rna, Ilf3 rna, Ubp1 rna, Ranbp3 rna, R3hdm1 rna, Mcm7 rna, Xrn2 rna, Hiat1 rna, Mcm4 rna, Pa2g4 rna, P2rx4 rna, Dand5 rna, Slc29a1 rna, Elovl1 rna, Ccna2 rna, Rbm38 rna, Dtymk rna, Appbp2 rna, ORF61 rna, Mef2d rna, Mkrn1 rna, Tkt rna, Ddx49 rna, Dgkz rna, Amy1 rna, Nat10 rna, Ankzf1 rna, Cabin1 rna, Ptp4a2 rna, Lactb2 rna, Pml rna, Imp3 rna, Polr2d rna, Bst2 rna, Emd rna, 2010204K13Rik rna, D4Wsu53e rna, Lrrc71 rna, Rcl1 rna, Arhgap23 rna, Ahcy rna, Bhlhe40 rna, Cyb5r1 rna, Bag3 rna, Ivns1abp rna, Lphn1 rna, Ak2 rna, Spcs3 rna, Tug1 rna, Nedd8 rna, B4galt1 rna, Pitpnm2 rna, 2410001C21Rik rna, Actc1 rna, Rasal1 rna, Rnf123 rna, TDPOZ1 rna, 1300001I01Rik rna, Xrcc6bp1 rna, Rer1 rna, Cyb5b rna, Pcnp rna, Stmn1 rna, Nup62 rna, Gna11 rna, Ncapd2 rna, Dpp7 rna, Vipas39 rna, Arfgap1 rna, Cd72 rna, Mll2 rna, Klhdc2 rna, Mll3 rna, Rmnd1 rna, 2810008D09Rik rna, Wdr77 rna, Slc35c2 rna, Tlk2 rna, Pdcd6 rna, Irf3 rna, Rgl2 rna, Rrnad1 rna, Clk1 rna, BC005624 rna, Zcchc17 rna, Fermt3 rna, Dync1li1 rna, Ing4 rna, Ace rna, Mettl22 rna, Tef rna, Dnaja3 rna, Pafah1b3 rna, Pdcd11 rna, Atp2a1 rna, Sall1 rna, Ctsa rna, Atg4d rna, Rbm6 rna, Slc25a12 rna, Psmb7 rna, Dctn2 rna, Ino80 rna, Chtop rna, Fbxl3 rna, Bmi1 rna, Csnk1d rna, Arl1 rna, Clcn4-2 rna, Tuba3a rna, Oxct1 rna, Trim25 rna, Tbc1d23 rna, Pnp rna, Mbtd1 rna, Trim11 rna, Akt3 rna, Kif1c rna, Prpsap1 rna, Smap2 rna, Larp1 rna, Olfr456 rna, Supt4h1 rna, Spata2 rna, Uhrf1bp1l rna, Sae1 rna). rna immunoprecipitation, B cell, spleen, PMID 23553835